Pathway figure: Multi-omic pathway integration diagramSigned p values for SCNA, RNA, protein, and photophosphorylation for key pathway genes
Paper: Proteogenomic characterization unveils biomarkers associated with chemoresistance in muscle-invasive bladder cancer. Matthew V. Holt, et al. Cell Rep Med. 2025 Aug 19;6(8). PMC12432383, F6
Automatic matches of the figure's words to Homo sapiens gene names (unchecked): BRAF, MAP2K2, RAF1, ILK, STAT3, CCND2, FGFR1, GSK3B

Caption: Multi-omic pathway integration diagramSigned p values for SCNA, RNA, protein, and photophosphorylation for key pathway genes. Association with sensitivity to chemotherapy is positive (blue), and association with resistance is negative (red). Multi-omic gene associations with sensitivity are blue, while resistant are red. Multiple targetable genes are associated with chemotherapy responses such as RAF, MAPK, STAT, and ILK
